SCARF1 (Homo sapiens): relations recorded in Comparative Toxicogenomics Database

SCARF1 is affected by Arsenic [PMID 25304211]; BKM120 [PMID 36139627]; N(alpha)-methyl-L-tryptophan [PMID 31054353]; N-methyl-4-phenylpyridinium [PMID 24810058]; aristolochic acid A [PMID 33212167]; benzo[a]pyrene [PMID 30157460]; bisphenol A [PMID 20170705]; cadmium atom [PMID 35301059]; cisplatin [PMID 27392435]; hydralazine [PMID 17183730]; sotorasib [PMID 36139627]; sunitinib [PMID 31533062]; titanium dioxide [PMID 19695317]; trametinib [PMID 36139627]; triclosan [PMID 30510588]; valproic acid [PMID 17183730, 25979313, 29154799].